hydrogen:quinone oxidoreductase
KEGG reaction R02965

## Equation
Menaquinone + Hydrogen <=> Menaquinol

## Compounds
- Hydrogen (C00282, H2)
- Menaquinone (C00828, C16H16O2(C5H8)n)
- Menaquinol (C05819, C16H18O2(C5H8)n)

## Substrate-product pairs
- Menaquinone / Menaquinol (RC00819)

## Enzymes
- 1.12.99.4 Transferred to (EC 1.12.5.1)

## Cross-references
- RHEA: 18644 29050
